Reaction: UDP-L-rhamnose + Luteolin 7-O-beta-D-glucoside <-> UDP + Luteolin 7-O-neohesperidoside (SABIO-RK)